Organism: Homo sapiens
Type: enzyme
EC: 1.1.1.184, 1.6.5.10
Location: Cytoplasm
General function: Involved in oxidoreductase activity
Specific function: Has low NADPH-dependent oxidoreductase activity towards 4-benzoylpyridine and menadione (in vitro).
Domains: adh_short (PF00106)

Reactions
R-CHOH-R'+NADP = R-CO-R'+NADPH (experimental data)
reaction R02581 (experimental data)
reaction R09420 (experimental data)

Associated metabolites
NADP; NADPH; Prostaglandin F2a; Prostaglandin E2; Hydrogen Ion; 4-(Methylnitrosamino)-1-(3-pyridyl)-1-butanone; 4-(Methylnitrosamino)-1-(3-pyridyl)-1-butanol

Pathways
Arachidonic acid metabolism (map00590); Doxorubicin Metabolism Pathway (SMP00650); Metabolism of xenobiotics by cytochrome P450 (map00980)

Gene Ontology
Biological process: phylloquinone catabolic process
Cellular component: nucleus; cytosol
Function: catalytic activity; binding; oxidoreductase activity
Molecular function: NADPH binding; 3-keto sterol reductase activity; carbonyl reductase (NADPH) activity
Process: oxidation reduction; metabolic process

References
PMID 15489334, PMID 9740676, PMID 10830953, PMID 18493841, PMID 15537833

Protein: Carbonyl reductase [NADPH] 3 (gene CBR3, UniProt O75828, HMDBP00077, locus 21q22.2); also called NADPH-dependent carbonyl reductase 3